PPP2R5D
Organism: Homo sapiens
Modification: dephosphorylation
Protein name: Serine/threonine-protein phosphatase 2A 56 kDa regulatory subunit delta isoform

Substrates and sites (the sources may list a subunit or partner of the modifying enzyme):
1. DCK: Ser74 [SIGNOR; PMID 24462681]
2. RAF1: Ser259 [SIGNOR; PMID 16239230]